Organism: Homo sapiens

Regulation collected from pathway and interaction resources:
CASP1 (Caspase-1) inhibits [this gene product] [HINT, HPRD, InnateDB, Macrophage, Wang; PMID 11821383, 19337385, 15030775, 11051551, 11432859, 11536016, 15383541]
CARD18 (Caspase recruitment domain-containing protein 18) inhibits [this gene product] [DeathDomain, HPRD, Macrophage, SPIKE; PMID 11821383, 11051551, 11432859, 11536016, 15383541]
CARD17P (Putative caspase recruitment domain-containing protein 17P) inhibits [this gene product] [Macrophage; PMID 11051551, 11432859, 11536016, 15383541]
COP1 (E3 ubiquitin-protein ligase COP1) inhibits [this gene product] [Macrophage; PMID 11051551, 11432859, 11536016, 15383541]
Signalling regulators without a cited paper, each activates [this gene product]: ABL1, BAIAP2 [KEGG]
FOXP3 (Forkhead box protein P3) regulates transcription of [this gene product] [HTRIdb; PMID 20554955]
NFKB1 complex induces transcription of [this gene product] [ExTRI, TRRUST; PMID 17878386]
NFKB1 (Nuclear factor NF-kappa-B p105 subunit) induces transcription of [this gene product] [TRRUST, DoRothEA confidence D; PMID 17878386]
NFKB1+NFKB2 complex induces transcription of [this gene product] [ExTRI, TRRUST; PMID 17878386]
NFKB1+REL complex induces transcription of [this gene product] [ExTRI, TRRUST; PMID 17878386]
NFKB1+RELA complex induces transcription of [this gene product] [ExTRI, TRRUST; PMID 17878386]
NFKB1+RELB complex induces transcription of [this gene product] [ExTRI, TRRUST; PMID 17878386]
NFKB2 complex induces transcription of [this gene product] [ExTRI, TRRUST; PMID 17878386]
NFKB2+REL complex induces transcription of [this gene product] [ExTRI, TRRUST; PMID 17878386]
NFKB2+RELA complex induces transcription of [this gene product] [ExTRI, TRRUST; PMID 17878386]
NFKB2+RELB complex induces transcription of [this gene product] [ExTRI, TRRUST; PMID 17878386]
REL complex induces transcription of [this gene product] [ExTRI, TRRUST; PMID 17878386]
RELA complex induces transcription of [this gene product] [ExTRI, TRRUST; PMID 17878386]
RELA (Transcription factor p65) induces transcription of [this gene product] [ExTRI, TRRUST, DoRothEA confidence D; PMID 17878386]
RELA+RELB complex induces transcription of [this gene product] [ExTRI, TRRUST; PMID 17878386]
RELB complex induces transcription of [this gene product] [ExTRI, TRRUST; PMID 17878386]
REL+RELA complex induces transcription of [this gene product] [ExTRI, TRRUST; PMID 17878386]
REL+RELB complex induces transcription of [this gene product] [ExTRI, TRRUST; PMID 17878386]
hsa-miR-15a-5p targets the mRNA of [this gene product] [miRecords; PMID 18362358]
hsa-miR-16 targets the mRNA of [this gene product] [miRecords; PMID 18362358]
Binding partners, no direction known: CARD16 [DeathDomain, HPRD, InnateDB, SPIKE; PMID 11821383]; CARD6 [DeathDomain, InnateDB; PMID 12775719]; [this gene product] [DOMINO, HINT, HPRD, InnateDB, Lit-BM-17; PMID 12067710, 11408476, 19337385, 33420028, 33420033, 34019797, 15030775, 28137891]; FHL2 [DOMINO, HPRD, Lit-BM-17, SPIKE; PMID 12067710, 16713569]; IKBKG [HPRD, SPIKE; PMID 11551959]; NLRP2 [HPRD, InnateDB, Macrophage; PMID 15030775, 15456791]; NLRP3 [HPRD, InnateDB, KEGG, Macrophage, Wang; PMID 15030775, 11821383, 16407888, 17382568, 17470531]

Intercellular roles and location: intracellular

Target: CARD8
Identifier: Q9Y2G2
Protein name: Caspase recruitment domain-containing protein 8